Tetrachlorodibenzodioxin (part 38 of 41)
Mus musculus, Comparative Toxicogenomics Database, MeSH D013749

- [Tetrachlorodibenzodioxin co-treated with Ethinyl Estradiol] results in increased expression of TIMM8B mRNA (PMID 17942748)
- [Tetrachlorodibenzodioxin co-treated with Carbon Tetrachloride] results in increased expression of TIMP1 mRNA (PMID 27693115)
- [Tetrachlorodibenzodioxin co-treated with Ethinyl Estradiol] results in increased expression of TIMP3 mRNA (PMID 17942748)
- [TIPARP gene mutant form results in increased susceptibility to Tetrachlorodibenzodioxin] which results in decreased expression of TINF2 mRNA (PMID 25975270)
- benzyloxycarbonylleucyl-leucyl-leucine aldehyde promotes the reaction [Tetrachlorodibenzodioxin results in increased expression of TIPARP mRNA] (PMID 12147270)
- Cycloheximide promotes the reaction [Tetrachlorodibenzodioxin results in increased expression of TIPARP mRNA] (PMID 12147270)
- Dactinomycin inhibits the reaction [Tetrachlorodibenzodioxin results in increased expression of TIPARP mRNA] (PMID 12147270)
- lactacystin promotes the reaction [Tetrachlorodibenzodioxin results in increased expression of TIPARP mRNA] (PMID 12147270)
- Puromycin promotes the reaction [Tetrachlorodibenzodioxin results in increased expression of TIPARP mRNA] (PMID 12147270)
- TIPARP gene mutant form promotes the reaction [Tetrachlorodibenzodioxin results in increased expression of TIPARP mRNA] (PMID 34129049, 34129049)
- TIPARP gene mutant form promotes the reaction [Tetrachlorodibenzodioxin results in increased expression of ZEB2 mRNA] (PMID 34129049)
- TIPARP gene mutant form results in increased susceptibility to Tetrachlorodibenzodioxin (PMID 25975270, 29873790, 34129049)
- [TIPARP gene mutant form results in increased susceptibility to Tetrachlorodibenzodioxin] which results in decreased expression of TMC7 mRNA (PMID 25975270)
- [TIPARP gene mutant form results in increased susceptibility to Tetrachlorodibenzodioxin] which results in decreased expression of TMED3 mRNA (PMID 25975270)
- [TIPARP gene mutant form results in increased susceptibility to Tetrachlorodibenzodioxin] which results in decreased expression of TMEM167B mRNA (PMID 25975270)
- [TIPARP gene mutant form results in increased susceptibility to Tetrachlorodibenzodioxin] which results in decreased expression of TMEM18 mRNA (PMID 25975270)
- [TIPARP gene mutant form results in increased susceptibility to Tetrachlorodibenzodioxin] which results in decreased expression of TMEM39A mRNA (PMID 25975270)
- [TIPARP gene mutant form results in increased susceptibility to Tetrachlorodibenzodioxin] which results in decreased expression of TMEM41A mRNA (PMID 25975270)
- [TIPARP gene mutant form results in increased susceptibility to Tetrachlorodibenzodioxin] which results in decreased expression of TMEM47 mRNA (PMID 25975270)
- [TIPARP gene mutant form results in increased susceptibility to Tetrachlorodibenzodioxin] which results in decreased expression of TMEM50B mRNA (PMID 25975270)
- [TIPARP gene mutant form results in increased susceptibility to Tetrachlorodibenzodioxin] which results in decreased expression of TMEM87B mRNA (PMID 25975270)
- [TIPARP gene mutant form results in increased susceptibility to Tetrachlorodibenzodioxin] which results in decreased expression of TMTC2 mRNA (PMID 25975270)
- [TIPARP gene mutant form results in increased susceptibility to Tetrachlorodibenzodioxin] which results in decreased expression of TNFRSF11B mRNA (PMID 25975270)
- [TIPARP gene mutant form results in increased susceptibility to Tetrachlorodibenzodioxin] which results in decreased expression of TOLLIP mRNA (PMID 25975270)
- [TIPARP gene mutant form results in increased susceptibility to Tetrachlorodibenzodioxin] which results in decreased expression of TOMM7 mRNA (PMID 25975270)
- [TIPARP gene mutant form results in increased susceptibility to Tetrachlorodibenzodioxin] which results in decreased expression of TPD52 mRNA (PMID 25975270)
- [TIPARP gene mutant form results in increased susceptibility to Tetrachlorodibenzodioxin] which results in decreased expression of TRAK2 mRNA (PMID 25975270)
- [TIPARP gene mutant form results in increased susceptibility to Tetrachlorodibenzodioxin] which results in decreased expression of TRAPPC2 mRNA (PMID 25975270)
- [TIPARP gene mutant form results in increased susceptibility to Tetrachlorodibenzodioxin] which results in decreased expression of TRIM24 mRNA (PMID 25975270)
- [TIPARP gene mutant form results in increased susceptibility to Tetrachlorodibenzodioxin] which results in decreased expression of TRIM3 mRNA (PMID 25975270)
- [TIPARP gene mutant form results in increased susceptibility to Tetrachlorodibenzodioxin] which results in decreased expression of TRNT1 mRNA (PMID 25975270)
- [TIPARP gene mutant form results in increased susceptibility to Tetrachlorodibenzodioxin] which results in decreased expression of TTI2 mRNA (PMID 25975270)
- [TIPARP gene mutant form results in increased susceptibility to Tetrachlorodibenzodioxin] which results in decreased expression of TTLL4 mRNA (PMID 25975270)
- [TIPARP gene mutant form results in increased susceptibility to Tetrachlorodibenzodioxin] which results in decreased expression of TTPAL mRNA (PMID 25975270)
- [TIPARP gene mutant form results in increased susceptibility to Tetrachlorodibenzodioxin] which results in decreased expression of TXNDC11 mRNA (PMID 25975270)
- [TIPARP gene mutant form results in increased susceptibility to Tetrachlorodibenzodioxin] which results in decreased expression of UAP1 mRNA (PMID 25975270)
- [TIPARP gene mutant form results in increased susceptibility to Tetrachlorodibenzodioxin] which results in decreased expression of UBE2G2 mRNA (PMID 25975270)
- [TIPARP gene mutant form results in increased susceptibility to Tetrachlorodibenzodioxin] which results in decreased expression of UBIAD1 mRNA (PMID 25975270)
- [TIPARP gene mutant form results in increased susceptibility to Tetrachlorodibenzodioxin] which results in decreased expression of UBL4A mRNA (PMID 25975270)
- [TIPARP gene mutant form results in increased susceptibility to Tetrachlorodibenzodioxin] which results in decreased expression of UFSP1 mRNA (PMID 25975270)
- [TIPARP gene mutant form results in increased susceptibility to Tetrachlorodibenzodioxin] which results in decreased expression of UGCG mRNA (PMID 25975270)
- [TIPARP gene mutant form results in increased susceptibility to Tetrachlorodibenzodioxin] which results in decreased expression of UXT mRNA (PMID 25975270)
- [TIPARP gene mutant form results in increased susceptibility to Tetrachlorodibenzodioxin] which results in decreased expression of VAMP2 mRNA (PMID 25975270)
- [TIPARP gene mutant form results in increased susceptibility to Tetrachlorodibenzodioxin] which results in decreased expression of VAMP5 mRNA (PMID 25975270)
- [TIPARP gene mutant form results in increased susceptibility to Tetrachlorodibenzodioxin] which results in decreased expression of VASN mRNA (PMID 25975270)
- [TIPARP gene mutant form results in increased susceptibility to Tetrachlorodibenzodioxin] which results in decreased expression of VCAM1 mRNA (PMID 25975270)
- [TIPARP gene mutant form results in increased susceptibility to Tetrachlorodibenzodioxin] which results in decreased expression of VMN1R58 mRNA (PMID 25975270)
- [TIPARP gene mutant form results in increased susceptibility to Tetrachlorodibenzodioxin] which results in decreased expression of VPS37C mRNA (PMID 25975270)
- [TIPARP gene mutant form results in increased susceptibility to Tetrachlorodibenzodioxin] which results in decreased expression of WDR45B mRNA (PMID 25975270)
- [TIPARP gene mutant form results in increased susceptibility to Tetrachlorodibenzodioxin] which results in decreased expression of YJU2B mRNA (PMID 25975270)
- [TIPARP gene mutant form results in increased susceptibility to Tetrachlorodibenzodioxin] which results in decreased expression of YOD1 mRNA (PMID 25975270)
- [TIPARP gene mutant form results in increased susceptibility to Tetrachlorodibenzodioxin] which results in decreased expression of YRDC mRNA (PMID 25975270)
- [TIPARP gene mutant form results in increased susceptibility to Tetrachlorodibenzodioxin] which results in decreased expression of ZBTB7B mRNA (PMID 25975270)
- [TIPARP gene mutant form results in increased susceptibility to Tetrachlorodibenzodioxin] which results in decreased expression of ZBTB8A mRNA (PMID 25975270)
- [TIPARP gene mutant form results in increased susceptibility to Tetrachlorodibenzodioxin] which results in decreased expression of ZFAND2A mRNA (PMID 25975270)
- [TIPARP gene mutant form results in increased susceptibility to Tetrachlorodibenzodioxin] which results in decreased expression of ZFP119A mRNA (PMID 25975270)
- [TIPARP gene mutant form results in increased susceptibility to Tetrachlorodibenzodioxin] which results in decreased expression of ZFP142 mRNA (PMID 25975270)
- [TIPARP gene mutant form results in increased susceptibility to Tetrachlorodibenzodioxin] which results in decreased expression of ZFP143 mRNA (PMID 25975270)
- [TIPARP gene mutant form results in increased susceptibility to Tetrachlorodibenzodioxin] which results in decreased expression of ZFP27 mRNA (PMID 25975270)
- [TIPARP gene mutant form results in increased susceptibility to Tetrachlorodibenzodioxin] which results in decreased expression of ZFP324 mRNA (PMID 25975270)
- [TIPARP gene mutant form results in increased susceptibility to Tetrachlorodibenzodioxin] which results in decreased expression of ZFP329 mRNA (PMID 25975270)
- [TIPARP gene mutant form results in increased susceptibility to Tetrachlorodibenzodioxin] which results in decreased expression of ZFP40 mRNA (PMID 25975270)
- [TIPARP gene mutant form results in increased susceptibility to Tetrachlorodibenzodioxin] which results in decreased expression of ZFP442 mRNA (PMID 25975270)
- [TIPARP gene mutant form results in increased susceptibility to Tetrachlorodibenzodioxin] which results in decreased expression of ZFP53 mRNA (PMID 25975270)
- [TIPARP gene mutant form results in increased susceptibility to Tetrachlorodibenzodioxin] which results in decreased expression of ZFP595 mRNA (PMID 25975270)
- [TIPARP gene mutant form results in increased susceptibility to Tetrachlorodibenzodioxin] which results in decreased expression of ZFP658 mRNA (PMID 25975270)
- [TIPARP gene mutant form results in increased susceptibility to Tetrachlorodibenzodioxin] which results in decreased expression of ZFP748 mRNA (PMID 25975270)
- [TIPARP gene mutant form results in increased susceptibility to Tetrachlorodibenzodioxin] which results in decreased expression of ZFP788 mRNA (PMID 25975270)
- [TIPARP gene mutant form results in increased susceptibility to Tetrachlorodibenzodioxin] which results in decreased expression of ZFP790 mRNA (PMID 25975270)
- [TIPARP gene mutant form results in increased susceptibility to Tetrachlorodibenzodioxin] which results in decreased expression of ZFP933 mRNA (PMID 25975270)
- [TIPARP gene mutant form results in increased susceptibility to Tetrachlorodibenzodioxin] which results in decreased expression of ZFP938 mRNA (PMID 25975270)
- [TIPARP gene mutant form results in increased susceptibility to Tetrachlorodibenzodioxin] which results in decreased expression of ZFP943 mRNA (PMID 25975270)
- [TIPARP gene mutant form results in increased susceptibility to Tetrachlorodibenzodioxin] which results in decreased expression of ZFP947 mRNA (PMID 25975270)
- [TIPARP gene mutant form results in increased susceptibility to Tetrachlorodibenzodioxin] which results in decreased expression of ZFP948 mRNA (PMID 25975270)
- [TIPARP gene mutant form results in increased susceptibility to Tetrachlorodibenzodioxin] which results in decreased expression of ZFP9 mRNA (PMID 25975270)
- [TIPARP gene mutant form results in increased susceptibility to Tetrachlorodibenzodioxin] which results in decreased expression of ZFPL1 mRNA (PMID 25975270)
- [TIPARP gene mutant form results in increased susceptibility to Tetrachlorodibenzodioxin] which results in decreased expression of ZFYVE21 mRNA (PMID 25975270)
- [TIPARP gene mutant form results in increased susceptibility to Tetrachlorodibenzodioxin] which results in decreased expression of ZSCAN22 mRNA (PMID 25975270)
- [TIPARP gene mutant form results in increased susceptibility to Tetrachlorodibenzodioxin] which results in decreased expression of ZSWIM1 mRNA (PMID 25975270)
- [TIPARP gene mutant form results in increased susceptibility to Tetrachlorodibenzodioxin] which results in increased expression of TLE1 mRNA (PMID 25975270)
- [TIPARP gene mutant form results in increased susceptibility to Tetrachlorodibenzodioxin] which results in increased expression of TM4SF4 mRNA (PMID 25975270)
- [TIPARP gene mutant form results in increased susceptibility to Tetrachlorodibenzodioxin] which results in increased expression of TMCC3 mRNA (PMID 25975270)
- [TIPARP gene mutant form results in increased susceptibility to Tetrachlorodibenzodioxin] which results in increased expression of TNC mRNA (PMID 25975270)
- [TIPARP gene mutant form results in increased susceptibility to Tetrachlorodibenzodioxin] which results in increased expression of TNFAIP2 mRNA (PMID 25975270)
- [TIPARP gene mutant form results in increased susceptibility to Tetrachlorodibenzodioxin] which results in increased expression of TNFAIP8L1 mRNA (PMID 25975270)
- [TIPARP gene mutant form results in increased susceptibility to Tetrachlorodibenzodioxin] which results in increased expression of TNFRSF10B mRNA (PMID 25975270)
- [TIPARP gene mutant form results in increased susceptibility to Tetrachlorodibenzodioxin] which results in increased expression of TNFRSF18 mRNA (PMID 25975270)
- [TIPARP gene mutant form results in increased susceptibility to Tetrachlorodibenzodioxin] which results in increased expression of TNFRSF19 mRNA (PMID 25975270)
- [TIPARP gene mutant form results in increased susceptibility to Tetrachlorodibenzodioxin] which results in increased expression of TOR1B mRNA (PMID 25975270)
- [TIPARP gene mutant form results in increased susceptibility to Tetrachlorodibenzodioxin] which results in increased expression of TPPP mRNA (PMID 25975270)
- [TIPARP gene mutant form results in increased susceptibility to Tetrachlorodibenzodioxin] which results in increased expression of TRAF5 mRNA (PMID 25975270)
- [TIPARP gene mutant form results in increased susceptibility to Tetrachlorodibenzodioxin] which results in increased expression of TRIM2 mRNA (PMID 25975270)
- [TIPARP gene mutant form results in increased susceptibility to Tetrachlorodibenzodioxin] which results in increased expression of TRIT1 mRNA (PMID 25975270)
- [TIPARP gene mutant form results in increased susceptibility to Tetrachlorodibenzodioxin] which results in increased expression of TSHZ1 mRNA (PMID 25975270)
- [TIPARP gene mutant form results in increased susceptibility to Tetrachlorodibenzodioxin] which results in increased expression of TSSK1 mRNA (PMID 25975270)
- [TIPARP gene mutant form results in increased susceptibility to Tetrachlorodibenzodioxin] which results in increased expression of TTC28 mRNA (PMID 25975270)
- [TIPARP gene mutant form results in increased susceptibility to Tetrachlorodibenzodioxin] which results in increased expression of TUBA8 mRNA (PMID 25975270)
- [TIPARP gene mutant form results in increased susceptibility to Tetrachlorodibenzodioxin] which results in increased expression of TUBB2A mRNA (PMID 25975270)
- [TIPARP gene mutant form results in increased susceptibility to Tetrachlorodibenzodioxin] which results in increased expression of TWSG1 mRNA (PMID 25975270)
- [TIPARP gene mutant form results in increased susceptibility to Tetrachlorodibenzodioxin] which results in increased expression of TXNIP mRNA (PMID 25975270)
- [TIPARP gene mutant form results in increased susceptibility to Tetrachlorodibenzodioxin] which results in increased expression of TXNL4A mRNA (PMID 25975270)
- [TIPARP gene mutant form results in increased susceptibility to Tetrachlorodibenzodioxin] which results in increased expression of UBE2H mRNA (PMID 25975270)
- [TIPARP gene mutant form results in increased susceptibility to Tetrachlorodibenzodioxin] which results in increased expression of UGDH mRNA (PMID 25975270)
- [TIPARP gene mutant form results in increased susceptibility to Tetrachlorodibenzodioxin] which results in increased expression of UGT1A10 mRNA (PMID 25975270)
- [TIPARP gene mutant form results in increased susceptibility to Tetrachlorodibenzodioxin] which results in increased expression of UGT2B35 mRNA (PMID 25975270)
- [TIPARP gene mutant form results in increased susceptibility to Tetrachlorodibenzodioxin] which results in increased expression of UNC5B mRNA (PMID 25975270)
- [TIPARP gene mutant form results in increased susceptibility to Tetrachlorodibenzodioxin] which results in increased expression of USP6NL mRNA (PMID 25975270)
- [TIPARP gene mutant form results in increased susceptibility to Tetrachlorodibenzodioxin] which results in increased expression of UVRAG mRNA (PMID 25975270)
- [TIPARP gene mutant form results in increased susceptibility to Tetrachlorodibenzodioxin] which results in increased expression of VMN1R49 mRNA (PMID 25975270)
- [TIPARP gene mutant form results in increased susceptibility to Tetrachlorodibenzodioxin] which results in increased expression of WDR91 mRNA (PMID 25975270)
- [TIPARP gene mutant form results in increased susceptibility to Tetrachlorodibenzodioxin] which results in increased expression of YPEL2 mRNA (PMID 25975270)
- [TIPARP gene mutant form results in increased susceptibility to Tetrachlorodibenzodioxin] which results in increased expression of ZDHHC25 mRNA (PMID 25975270)
- [TIPARP gene mutant form results in increased susceptibility to Tetrachlorodibenzodioxin] which results in increased expression of ZFHX3 mRNA (PMID 25975270)
- [TIPARP gene mutant form results in increased susceptibility to Tetrachlorodibenzodioxin] which results in increased expression of ZFP28 mRNA (PMID 25975270)
- [TIPARP gene mutant form results in increased susceptibility to Tetrachlorodibenzodioxin] which results in increased expression of ZFP296 mRNA (PMID 25975270)
- [TIPARP gene mutant form results in increased susceptibility to Tetrachlorodibenzodioxin] which results in increased expression of ZFP36L1 mRNA (PMID 25975270)
- [TIPARP gene mutant form results in increased susceptibility to Tetrachlorodibenzodioxin] which results in increased expression of ZFP457 mRNA (PMID 25975270)
- [TIPARP gene mutant form results in increased susceptibility to Tetrachlorodibenzodioxin] which results in increased expression of ZFP672 mRNA (PMID 25975270)
- [TIPARP gene mutant form results in increased susceptibility to Tetrachlorodibenzodioxin] which results in increased expression of ZFP78 mRNA (PMID 25975270)
- [TIPARP gene mutant form results in increased susceptibility to Tetrachlorodibenzodioxin] which results in increased expression of ZMIZ2 mRNA (PMID 25975270)
- TIPARP protein results in decreased susceptibility to Tetrachlorodibenzodioxin (PMID 25975270)
- [Tetrachlorodibenzodioxin co-treated with Ethinyl Estradiol] results in decreased expression of TJAP1 mRNA (PMID 17942748)
- [Tetrachlorodibenzodioxin co-treated with Ethinyl Estradiol] results in decreased expression of TJP1 mRNA (PMID 17942748)
- [Tetrachlorodibenzodioxin co-treated with Ethinyl Estradiol] results in increased expression of TK1 mRNA (PMID 17942748)
- [Tetrachlorodibenzodioxin co-treated with Ethinyl Estradiol] results in increased expression of TKT mRNA (PMID 17942748)
- [Tetrachlorodibenzodioxin co-treated with Ethinyl Estradiol] results in increased expression of TLK2 mRNA (PMID 17942748)
- [Tetrachlorodibenzodioxin co-treated with Ethinyl Estradiol] results in increased expression of TLN1 mRNA (PMID 17942748)
- Fish Oils inhibits the reaction [Tetrachlorodibenzodioxin results in increased expression of TLR4 mRNA] (PMID 21653731)
- Tetrachlorodibenzodioxin inhibits the reaction [[Lipopolysaccharides binds to and results in increased activity of TLR4 protein] which results in increased secretion of TNF protein] (PMID 21097750)
- Tetrachlorodibenzodioxin inhibits the reaction [[CpG ODN 1826 binds to and results in increased activity of TLR9 protein] which results in increased secretion of TNF protein] (PMID 21097750)
- [Tetrachlorodibenzodioxin co-treated with Ethinyl Estradiol] results in increased expression of TM2D1 mRNA (PMID 17942748)
- [Tetrachlorodibenzodioxin co-treated with Ethinyl Estradiol] results in increased expression of TMEM132A mRNA (PMID 17942748)
- [Tetrachlorodibenzodioxin co-treated with Ethinyl Estradiol] results in increased expression of TMEM14C mRNA (PMID 17942748)
- [Tetrachlorodibenzodioxin affects the methylation of TMEM150A promoter] which results in increased expression of TMEM150A mRNA (PMID 33017471, 33017471)
- [Tetrachlorodibenzodioxin co-treated with Ethinyl Estradiol] results in increased expression of TMEM25 mRNA (PMID 17942748)
- [Tetrachlorodibenzodioxin co-treated with Ethinyl Estradiol] results in increased expression of TMEM38A mRNA (PMID 17942748)
- [Tetrachlorodibenzodioxin co-treated with Ethinyl Estradiol] results in increased expression of TMEM39A mRNA (PMID 17942748)
- [Tetrachlorodibenzodioxin affects the methylation of TMEM44 3' UTR] which results in decreased expression of TMEM44 mRNA (PMID 33017471, 33017471)
- [Tetrachlorodibenzodioxin co-treated with Ethinyl Estradiol] results in increased expression of TMEM9 mRNA (PMID 17942748)
- [Tetrachlorodibenzodioxin co-treated with Ethinyl Estradiol] results in increased expression of TMPO mRNA (PMID 17942748)
- [Tetrachlorodibenzodioxin co-treated with Ethinyl Estradiol] results in increased expression of TMPRSS4 mRNA (PMID 17942748)
- [Tetrachlorodibenzodioxin co-treated with Ethinyl Estradiol] results in increased expression of TMPRSS6 mRNA (PMID 17942748)
- [Tetrachlorodibenzodioxin co-treated with Ethinyl Estradiol] results in increased expression of TMSB10 mRNA (PMID 17942748)
- [Tetrachlorodibenzodioxin co-treated with Decitabine] results in increased expression of TNC mRNA (PMID 15251184)
- [bisphenol A co-treated with Tetrachlorodibenzodioxin co-treated with 2,4,5,2',4',5'-hexachlorobiphenyl co-treated with Diethylhexyl Phthalate] affects the reaction [[Dietary Fats co-treated with Sucrose] affects the expression of TNF mRNA] (PMID 25909471)
- Colforsin inhibits the reaction [Tetrachlorodibenzodioxin results in increased expression of TNF mRNA] (PMID 17407152)
- [Dietary Fats affects the susceptibility to Tetrachlorodibenzodioxin] which results in increased expression of TNF mRNA (PMID 28774668)
- [Dietary Sucrose co-treated with Dietary Fats co-treated with bisphenol A co-treated with Diethylhexyl Phthalate co-treated with Tetrachlorodibenzodioxin co-treated with 2,4,5,2',4',5'-hexachlorobiphenyl] results in increased expression of TNF mRNA (PMID 30722647)
- N-(2-(4-bromocinnamylamino)ethyl)-5-isoquinolinesulfonamide inhibits the reaction [Tetrachlorodibenzodioxin results in increased expression of TNF mRNA] (PMID 17407152)
- [Tetrachlorodibenzodioxin co-treated with Ethinyl Estradiol] results in increased expression of TNF mRNA (PMID 17942748)
- Tetrachlorodibenzodioxin inhibits the reaction [Dextran Sulfate results in increased secretion of TNF protein] (PMID 21858153)
- Tetrachlorodibenzodioxin promotes the reaction [Lipopolysaccharides results in increased expression of TNF mRNA] (PMID 12878042)
- Tetrachlorodibenzodioxin promotes the reaction [Lipopolysaccharides results in increased expression of TNF protein] (PMID 20350561)
- Tetrachlorodibenzodioxin results in increased expression of and results in increased secretion of TNF protein (PMID 27562557, 28302560)
- U 0126 inhibits the reaction [Tetrachlorodibenzodioxin results in increased expression of TNF protein] (PMID 20181658)
- [Tetrachlorodibenzodioxin co-treated with Ethinyl Estradiol] results in increased expression of TNFAIP2 mRNA (PMID 17942748)
- 2,4,5,2',4',5'-hexachlorobiphenyl promotes the reaction [Tetrachlorodibenzodioxin results in increased expression of TNFAIP8L1 mRNA] (PMID 21851831)
- 2,4,5,2',4',5'-hexachlorobiphenyl promotes the reaction [Tetrachlorodibenzodioxin results in increased expression of TNFRSF19 mRNA] (PMID 21851831)
- [Tetrachlorodibenzodioxin co-treated with Ethinyl Estradiol] results in increased expression of TNFRSF19 mRNA (PMID 17942748)
- Tetrachlorodibenzodioxin promotes the reaction [2,4,5,2',4',5'-hexachlorobiphenyl results in increased expression of TNFRSF19 mRNA] (PMID 21851831)
- TNFRSF1A gene mutant form results in decreased susceptibility to Tetrachlorodibenzodioxin (PMID 24718703)
- TNFRSF1B gene mutant form results in decreased susceptibility to Tetrachlorodibenzodioxin (PMID 24718703)
- Tetrachlorodibenzodioxin promotes the reaction [Lipopolysaccharides results in increased expression of TNFSF13 mRNA] (PMID 21131560)
- [Tetrachlorodibenzodioxin co-treated with Lipopolysaccharides] results in increased expression of TNFSF13B mRNA (PMID 21131560)
- [Tetrachlorodibenzodioxin co-treated with Ethinyl Estradiol] results in increased expression of TNK2 mRNA (PMID 17942748)
- [Tetrachlorodibenzodioxin co-treated with Ethinyl Estradiol] results in increased expression of TNNC2 mRNA (PMID 17942748)
- [Tetrachlorodibenzodioxin co-treated with Ethinyl Estradiol] results in increased expression of TNNI1 mRNA (PMID 17942748)
- [Tetrachlorodibenzodioxin co-treated with Ethinyl Estradiol] results in increased expression of TNNI3 mRNA (PMID 17942748)
- [Tetrachlorodibenzodioxin co-treated with Ethinyl Estradiol] results in increased expression of TNNT3 mRNA (PMID 17942748)
- [Tetrachlorodibenzodioxin co-treated with Ethinyl Estradiol] results in decreased expression of TNS2 mRNA (PMID 17942748)
- [Tetrachlorodibenzodioxin co-treated with Ethinyl Estradiol] results in increased expression of TOMM34 mRNA (PMID 17942748)
- [Tetrachlorodibenzodioxin co-treated with Ethinyl Estradiol] results in increased expression of TOMM70A mRNA (PMID 17942748)
- [Tetrachlorodibenzodioxin co-treated with Ethinyl Estradiol] results in increased expression of TOP1 mRNA (PMID 17942748)
- [Tetrachlorodibenzodioxin co-treated with Ethinyl Estradiol] results in increased expression of TOP2A mRNA (PMID 17942748)
- [Tetrachlorodibenzodioxin co-treated with Ethinyl Estradiol] results in increased expression of TOPORS mRNA (PMID 17942748)
- [Tetrachlorodibenzodioxin co-treated with Ethinyl Estradiol] results in increased expression of TOR1B mRNA (PMID 17942748)
- [Tetrachlorodibenzodioxin co-treated with Ethinyl Estradiol] results in increased expression of TOR2A mRNA (PMID 17942748)
- [Tetrachlorodibenzodioxin co-treated with Ethinyl Estradiol] results in increased expression of TOR3A mRNA (PMID 17942748)
- [Tetrachlorodibenzodioxin co-treated with Ethinyl Estradiol] results in increased expression of TOX3 mRNA (PMID 17942748)
- [Tetrachlorodibenzodioxin co-treated with Ethinyl Estradiol] results in increased expression of TPD52 mRNA (PMID 17942748)
- [Tetrachlorodibenzodioxin co-treated with Ethinyl Estradiol] results in increased expression of TPM2 mRNA (PMID 17942748)
- [Tetrachlorodibenzodioxin co-treated with Ethinyl Estradiol] results in increased expression of TPM3 mRNA (PMID 17942748)
- [Tetrachlorodibenzodioxin co-treated with 2,4,5,2',4',5'-hexachlorobiphenyl co-treated with Diethylhexyl Phthalate co-treated with bisphenol A] results in decreased expression of TPMT mRNA (PMID 28433925)
- [Tetrachlorodibenzodioxin co-treated with Ethinyl Estradiol] results in decreased expression of TPP1 mRNA (PMID 17942748)
- [Tetrachlorodibenzodioxin co-treated with Ethinyl Estradiol] results in increased expression of TPPP2 mRNA (PMID 17942748)
- [Tetrachlorodibenzodioxin co-treated with Ethinyl Estradiol] results in increased expression of TPST2 mRNA (PMID 17942748)
- [Tetrachlorodibenzodioxin co-treated with Lipopolysaccharides] results in increased methylation of TPST2 gene (PMID 21212295)
- Tetrachlorodibenzodioxin results in increased expression of and results in increased secretion of TPT1 protein (PMID 11798171)
- [Tetrachlorodibenzodioxin affects the methylation of TRADD intron] which results in decreased expression of TRADD mRNA (PMID 33017471, 33017471)
- [Tetrachlorodibenzodioxin co-treated with Ethinyl Estradiol] results in increased expression of TRAF3 mRNA (PMID 17942748)
- [Tetrachlorodibenzodioxin co-treated with Ethinyl Estradiol] results in increased expression of TRAM2 mRNA (PMID 17942748)
- [Tetrachlorodibenzodioxin co-treated with Ethinyl Estradiol] results in increased expression of TRAP1 mRNA (PMID 17942748)
- [Tetrachlorodibenzodioxin co-treated with Ethinyl Estradiol] results in increased expression of TRAPPC4 mRNA (PMID 17942748)
- [Tetrachlorodibenzodioxin co-treated with Ethinyl Estradiol] results in increased expression of TRAPPC5 mRNA (PMID 17942748)
- [Tetrachlorodibenzodioxin co-treated with Ethinyl Estradiol] results in increased expression of TREH mRNA (PMID 17942748)
- [Tetrachlorodibenzodioxin co-treated with Ethinyl Estradiol] results in increased expression of TREM2 mRNA (PMID 17942748)
- [Tetrachlorodibenzodioxin co-treated with Ethinyl Estradiol] results in increased expression of TRERF1 mRNA (PMID 17942748)
- [Tetrachlorodibenzodioxin co-treated with Ethinyl Estradiol] results in increased expression of TREX2 mRNA (PMID 17942748)
- [Tetrachlorodibenzodioxin co-treated with Ethinyl Estradiol] results in increased expression of TRIB3 mRNA (PMID 17942748)
